# RSPRY1
Type: protein
Organism: Homo sapiens
Identifier: Q96DX4
Protein name: RING finger and SPRY domain-containing protein 1

Curated causal relations that act on it:
- Ub:E2 (complex: E2 conjugating enzyme, Ubiquitin) up-regulates the activity of RSPRY1 by ubiquitination.
  Evidence (PMID 34199813; Homo sapiens): The ubiquitination process is mediated sequentially by three classes of enzymes consisting of a Ub-activating enzyme E1, a Ub-conjugating enzyme E2, and a Ub ligase E3. Ub is first activated by E1 in an adenosine 5′-triphosphate (ATP)-dependent manner t